BTF3: innate immunity interactions
Curated in InnateDB. Organism: Homo sapiens.

- APP physically associates with BTF3 (physical association). protein array, PMID 21832049